Coenzyme A biosynthetic process 1 (Mouse)
GO-CAM causal activity model. Organism: Mus musculus.

Activities:
1. enzyme activator activity, enabled by Pdzd11 [PMID 21183659]
   occurs in: cytosol [PMID 21183659]
   directly positively regulates (+) step 2 (Slc5a6 pantothenate:sodium symporter activity) [PMID 21183659]
2. pantothenate:sodium symporter activity, enabled by Slc5a6 [PMID 23104561]
   occurs in: plasma membrane [PMID 21183659, PMID 23104561]
   is causally upstream of step 4 (Pank2 pantothenate kinase activity); step 3 (Pank1 pantothenate kinase activity)
3. pantothenate kinase activity, enabled by Pank1 [PMID 10625688, PMID 22815849]
   occurs in: cytosol [PMID 10625688]
   part of: coenzyme A biosynthetic process [PMID 10625688, PMID 22815849]
   provides input for step 5 (Ppcs phosphopantothenate--cysteine ligase activity)
4. pantothenate kinase activity, enabled by Pank2 [PMID 22815849]
   occurs in: mitochondrial intermembrane space [PMID 22983956]
   part of: coenzyme A biosynthetic process [PMID 22815849, PMID 24316510]
   provides input for step 5 (Ppcs phosphopantothenate--cysteine ligase activity)
5. phosphopantothenate--cysteine ligase activity, enabled by Ppcs [PMID 29754768, PMID 34582681]
   occurs in: cytosol
   part of: coenzyme A biosynthetic process [PMID 29754768]
   provides input for step 6 (Ppcdc phosphopantothenoylcysteine decarboxylase activity)
6. phosphopantothenoylcysteine decarboxylase activity, enabled by Ppcdc [PMID 15581364]
   occurs in: cytosol
   part of: coenzyme A biosynthetic process [PMID 36564894]
   provides input for step 7 (Coasy pantetheine-phosphate adenylyltransferase activity)
7. pantetheine-phosphate adenylyltransferase activity, enabled by Coasy [PMID 11980892]
   occurs in: mitochondrial outer membrane [PMID 14514684]
   part of: coenzyme A biosynthetic process [PMID 11980892]
   provides input for step 8 (Coasy dephospho-CoA kinase activity)
8. dephospho-CoA kinase activity, enabled by Coasy [PMID 11980892]
   occurs in: mitochondrial outer membrane [PMID 14514684]
   part of: coenzyme A biosynthetic process [PMID 11980892]
   provides input for step 10 (Slc25a16 secondary active transmembrane transporter activity); step 9 (Slc25a42 secondary active transmembrane transporter activity)
9. secondary active transmembrane transporter activity, enabled by Slc25a42 [PMID 19429682]
   occurs in: mitochondrial inner membrane [PMID 19429682]
   part of: coenzyme A biosynthetic process [PMID 36316571]
10. secondary active transmembrane transporter activity, enabled by Slc25a16 [PMID 11158296]
   occurs in: mitochondrial inner membrane [PMID 11158296]
   part of: coenzyme A biosynthetic process [PMID 11158296]

Gene products: Coasy, Pank1, Pank2, Pdzd11, Ppcdc, Ppcs, Slc25a16, Slc25a42, Slc5a6